# Tribuloside
KEGG compound C17140

[Properties]
  Formula: C30H26O13
  Exact mass: 594.1373
  Mol weight: 594.52

[Classification]
  Lipids > PK  Polyketides > PK12 Flavonoids > PK1211 Flavones and Flavonols
  Glycosides > O-glycosides > Flavonoid glycosides > Flavones and flavonols

[Cross-references]
  PubChem: 96023593
  LIPIDMAPS: LMPK12111791
  KNApSAcK: C00034908
  NIKKAJI: J415.720F
